Organism: Arabidopsis thaliana
Source: PlantGSEA

Genes (247):
FLS3, SK2, ASP4, AT1G30870, PER64, c-NAD-MDH2, 4CL3, AT3G01190, ACLB-2, FBA5, SDH1-1, ASB1, AT4G05160, AT3G49160, PKP-BETA1, FUM2, AT4G16270, GAPA, AT3G21770, AT1G14550, AT1G24807, 4CL2, AT2G38380, IAR4, AT5G64100,
AT2G20420, AT1G12230, c-NAD-MDH3, AT3G49960, AT1G49570, AT1G68850, GAPA-2, RCI3, F3H, PDH-E1 BETA, AT5G64120, THY-1, ASP1, ASP2, PFK5, AT5G66120, AT2G24800, CM1, RHS19, HKL3, AT2G18140, ACLB-1, PFK6, PFK4, SDH2-3,
FBA2, AT5G66220, AT5G58390, AT1G22410, AT5G19890, MDH, AT3G28200, mMDH1, PGK1, TT7, AT4G08780, Prx37, AT4G11290, AT5G28237, C4H, iPGAM1, PFK3, SDH2-2, ENO1, ICDH, CYP98A8, FUM1, CSY3, HISN6B, GAPCP-1,
AT3G50520, GLA1, AT1G48860, AT2G43480, AT5G40150, AT5G63680, ACLA-1, mMDH2, mtLPD2, TAT7, PAI3, AT5G51890, ASP3, TSBtype2, GAPC1, AT1G44970, AT2G22420, DHS2, E1 ALPHA, AT2G37130, SDH1-2, AT3G17070, AT5G36160, CM3, ACLA-2,
ASA1, PAI2, c-NAD-MDH1, AT2G18980, CSY2, AT3G55870, AT2G41480, ACOS5, PKp3, CCR2, CM2, AT2G04400, AT5G23250, PAL3, ACO3, TT4, LOS2, TRP1, ACLA-3, AT5G06730, AT5G58330, AT3G04050, CYP98A9, AT4G17690, ATCAD4,
AT3G25960, TSB1, ACO1, AT4G16155, PMDH2, BAN, AT5G24070, AT1G71695, CSY1, AT4G22870, ASP5, TSA1, CCoAOMT1, PAL1, PDH-E1 ALPHA, AT1G34510, GAPB, CAD5, PMDH1, FBA8, AT5G08300, EDS16, AT5G15180, AT2G34060, GAPCP-2,
AT4G31760, AT3G55810, MEE32, AT3G52990, PAL4, TSB2, AT4G26390, FBA7, AT5G42740, AT2G45300, AT5G55070, FBA6, PFK7, CYP98A3, AT4G26910, TRA2, HXK3, iPGAM2, AT5G14130, AT2G38390, AT5G64110, AT3G55650, AT5G19880, AT5G65750, AT2G34590,
AT4G36430, AT4G33420, 4CL1, CCR1, AT1G24909, PER4, AT5G17820, AT3G03670, HXK1, LDOX, PGK, RHS18, AT5G48220, AT3G60750, FBA4, DHS1, TT5, 4CL5, PRX52, mtLPD1, PRXCB, AT4G37520, ICS2, AT5G57890, FBA1,
AT3G55410, AT4G30170, AT3G13930, SK1, LPD1, SDH2-1, EMB1144, AT4G02610, FLS1, AT2G45290, PGI1, AT1G20480, LTA3, PAI1, AT2G18150, AT5G66390, MAB1, cICDH, EMB3003, AT5G56350, AT2G39040, AT1G24110, AT4G37530, AT1G24735, AT5G47000,
GAPC2, ASA2, CYP84A4, HXK2, HCEF1, PAL2, ATCS, PDE345, PA2, PFK1, AT4G26010, AT5G58400, AT5G14590, FAH1, FBP, AT1G54220, PRXCA, AT1G56190, ACO2, AT5G08570, PRXR1, CSY5

Gene list: KEGG_BIOSYNTHESIS_OF_PHENYLPROPANOIDS
Biosynthesis of phenylpropanoids
Collection: other
